cyldb (ZFIN:ZDB-GENE-100208-1)
GO-CAM causal activity model. Organism: Danio rerio.

Annotated activities:
- cyld2 acts causally upstream of or within cranial skeletal system development [mutant phenotype: PMID 28450118]